enteric neuron development enabled by dscama, dscamb, bace2 (D.rerio)
GO-CAM causal activity model. Organism: Danio rerio.

Activities:
1. activity of dscama [mutant phenotype: PMID 34136475]
   is causally upstream of or within enteric nervous system development [mutant phenotype: PMID 34136475]

2. activity of dscamb [mutant phenotype: PMID 34136475]
   is causally upstream of or within enteric nervous system development [mutant phenotype: PMID 34136475]

3. activity of bace2 [mutant phenotype: PMID 34136475]
   is causally upstream of or within enteric nervous system development [mutant phenotype: PMID 34136475]

Gene products: bace2, dscama, dscamb